# cell death protein 4
KEGG ortholog K20105
Symbol: CED-4

## Pathways
* Apoptosis - multiple species (map04215)
* Axon regeneration (map04361)

## Genes in model organisms
* Caenorhabditis elegans (nematode): ced-4

## References
* Yuan J and Horvitz HR. The Caenorhabditis elegans cell death gene ced-4 encodes a novel protein and is expressed during the period of extensive programmed cell death. Development 116:309-20 (1992) PMID:1286611
